USP1 (ubiquitin specific peptidase 1)
Signalling relations curated in SPIKE. Organism: Homo sapiens.

- Upstream: ATM regulates (effect not stated) USP1 by phosphorylation [Matsuoka 2007, PMID 17525332]
- Downstream: USP1 activates (+) PCNA by deubiqitination [Brun 2010, PMID 20353596]
- Downstream: USP1 inhibits (-) FANCD2 by deubiqitination [Huang 2006, PMID 16633336]
- Downstream: USP1 inhibits (-) PCNA by deubiqitination [Huang 2006, PMID 16531995]
- Downstream: USP1 inhibits (-) FANCI by deubiqitination [Grompe 2007, PMID 17488615]